Model by which the dynorphin/kappa system could counteract cocaine-induced dopamine release
Kappa-Opioid Receptor Signaling in the Striatum as a Potential Modulator of Dopamine Transmission in Cocaine Dependence. Pierre Trifilieff, et al. Front Psychiatry. 2013;4:44. PMC3669800, F2

Model by which the dynorphin/kappa system could counteract cocaine-induced dopamine release. Cocaine administration elevates dopamine levels. Binding of dopamine on the D1 receptor expressed by medium spiny neurons from the striatonigral pathway (direct pathway) activates the cAMP/PKA/CREB pathway which leads to dynorphin (DYN) synthesis. Binding of DYN on kappa receptors (KOR) located on dopamine terminals exert an inhibitory effect on dopamine release.
